Mc1r (MGI:MGI:99456)
GO-CAM causal activity model. Organism: Mus musculus.

Annotated activities:
- Mc1r has melanocyte-stimulating hormone receptor activity [direct assay: PMID 9454589]
- Mc1r acts causally upstream of or within sensory perception of pain [mutant phenotype: PMID 12663858]
- Mc1r acts causally upstream of or within pigmentation (occurs in hair) [mutant phenotype: MGI:MGI:87265]
- Mc1r acts causally upstream of or within melanin biosynthetic process [mutant phenotype: PMID 7665913]
- Mc1r has protein binding; input a [physical interaction: PMID 9454589]